R3HDM2
Organism: Homo sapiens
Identifier: Q9Y2K5
Protein name: R3H domain-containing protein 2

Regulation collected from pathway and interaction resources:
1. Signalling regulators without a cited paper, each activates R3HDM2: PIM2 [PhosphoNetworks, Wang]; STK17A [Wang]
2. AR (Androgen receptor) regulates transcription of R3HDM2 [HTRIdb; PMID 20610535]
3. Binding partners, no direction known: ATXN1 [HPRD, SPIKE; PMID 16713569, 17145710]

Intercellular roles and location: intracellular